# MYC
Type: protein
Organism: Homo sapiens
Identifier: P01106
Protein name: Myc proto-oncogene protein

Curated causal relations that act on it:
1. ADSL (Adenylosuccinate lyase) increases the expression of MYC (indirect).
  Evidence (PMID 31729379; Homo sapiens): An integrated transcriptomics and metabolomics analysis reveals that ADSL activates the oncogenic cMYC pathway by regulating cMYC protein level via a mechanism requiring ADSL proline 24 hydroxylation. ADSL regulates cMYC protein level through adenosine levels
2. EGFR (Epidermal growth factor receptor) up-regulates the activity of MYC (indirect).
  Evidence (PMID 26592448; Mus musculus): Instead our data provide novel evidence that EGFR signaling is needed to activate the oncogenic and pro-proliferative transcription factor c-MYC
3. FLT3 (Receptor-type tyrosine-protein kinase FLT3) increases the expression of MYC (indirect).
  Evidence (PMID 25280219; Homo sapiens): MYC expression was relatively higher (P <0Æ1) in theFLT3/ITD-positive AML samples compared to non-mutant FLT3 AML.
4. GATA6 (Transcription factor GATA-6) increases the expression of MYC (indirect).
  Evidence (PMID 24317510; Homo sapiens, CACO-2 cell): Many GATA6-dependent genes lacked nearby binding sites but several strongly dependent, synexpressed and GATA6-bound genes encode TFs such as MYC, HES1, RARB and CDX2.
5. PML-RARalpha (fusion protein) up-regulates the activity of MYC.
  Evidence (PMID 19855079; Homo sapiens): We demonstrate that in addition to blocking myeloid differentiation, PLZF-RARα also promotes proliferation/self-renewal via the aberrant regulation of cell cycle–associated genes such as c-Myc, providing a basis for studying the aberrant response of this leukemia subtype to retinoic acid.
6. SIRT2 (NAD-dependent protein deacetylase sirtuin-2) stabilizes MYC (indirect).
  Evidence (PMID 23175188; Homo sapiens): Here we demonstrated that the class III histone deacetylase SIRT2 was upregulated by N-Myc in neuroblastoma cells and by c-Myc in pancreatic cancer cells, and that SIRT2 enhanced N-Myc and c-Myc protein stability and promoted cancer cell proliferation.
7. STAT3 (Signal transducer and activator of transcription 3) increases the expression of MYC (indirect).
  Evidence (PMID 21408055; Homo sapiens, skeletal muscle): Additionally, cMyc, a STAT3 downstream gene, was significantly up-regulated in SCs at T24 versus PRE [...]An increase in the number of cMyc+ SCs indicated that human SCs were induced to proliferate under the control of STAT3 signaling.
8. mTORC1 (complex: MTOR, RPTOR, DEPTOR, AKT1S1, MLST8) up-regulates MYC (indirect).
  Evidence (PMID 24856037; Homo sapiens): MTORC1 and mTORC2 converge on c-Myc to control metabolic reprogramming in cancer. mTORC1 and mTORC2 conspire to link growth factor receptor–PI3K signaling with c-Myc-dependent metabolic reprogramming by controlling both c-Myc levels and activity
9. mTORC2 (complex: MTOR, EEF1A1, PRR5, RICTOR, DEPTOR, MLST8) up-regulates MYC (indirect).
  Evidence (PMID 24856037; Homo sapiens): MTORC1 and mTORC2 converge on c-Myc to control metabolic reprogramming in cancer. mTORC1 and mTORC2 conspire to link growth factor receptor–PI3K signaling with c-Myc-dependent metabolic reprogramming by controlling both c-Myc levels and activity
10. B-WICH complex (complex: ribosomal RNA, MYO1C, SMARCA5, SF3B1, DEK, ERCC6, MYBBP1A, DDX21, BAZ1B) up-regulates the activity of MYC by binding.
  Evidence (PMID 25883140; Homo sapiens, HeLa cell): The B-WICH complex allows c-Myc to bind to a site in the IGS. c-Myc requires the B-WICH complex to remodel chromatin for its function.
11. CDR2 (Cerebellar degeneration-related protein 2) up-regulates the activity of MYC by binding.
  Evidence (PMID 20383333): Here we find that cdr2 is cell cycle regulated in tumor cells with protein levels peaking in mitosis. As cells exit mitosis, cdr2 is ubiquitinated by the anaphase promoting complex/cyclosome (APC/C) and rapidly degraded by the proteasome. Previously we showed that cdr2 binds to the oncogene c-myc, and here we extend this observation to show that cdr2 and c-myc interact to synergistically regulate c-myc-dependent transcription during passage through mitosis.
12. DOT1L (Histone-lysine N-methyltransferase, H3 lysine-79 specific) up-regulates the activity of MYC by binding.
  Evidence (PMID 26199140; Homo sapiens, MCF-10A cell; 1): Our data suggest that the c-Myc-dependent transcriptional switch is modulated by DOT1L, as in the presence of DOT1L c-Myc preferentially forms an active complex with p300 rather than a repressive complex containing HDAC1 and DNMT1
13. JAK2 (Tyrosine-protein kinase JAK2) stabilizes MYC by binding.
  Evidence (PMID 12370803; Mus musculus): In this study, we show that Jak2 is involved in c-Myc induction by inducing c-MYC mRNA and protecting c-Myc protein from 26S proteasome-dependent degradation. These results indicate that c-Myc is a downstream target of activated Jak2 in Bcr-Abl positive cells.
14. MAX (Protein max) up-regulates MYC by binding.
  Evidence (PMID 8425218; Homo sapiens): In vivo transactivation assays suggest that myc-max and mad-max complexes have opposing functions in transcription and that max plays a central role in this network of transcription factors
15. NSD3 (Histone-lysine N-methyltransferase NSD3) stabilizes MYC by binding.
  Evidence (PMID 28205554; Homo sapiens, HEK-293T cell): Indeed, dose-dependent TR-FRET and affinity pull-down assay confirmed the interaction of NSD3-s with MYC. Supporting functional significance of the interaction, co-expression of NSD3-s, but not the MYC-binding defective fragment of NSD3-s (1–347), stabilized MYC protein and increased MYC transcriptional activity as revealed by a MYC-driven reporter assay.
16. NSD3 (Histone-lysine N-methyltransferase NSD3) up-regulates the activity of MYC by binding.
  Evidence (PMID 28205554; Homo sapiens, HEK-293T cell): Indeed, dose-dependent TR-FRET and affinity pull-down assay confirmed the interaction of NSD3-s with MYC. Supporting functional significance of the interaction, co-expression of NSD3-s, but not the MYC-binding defective fragment of NSD3-s (1–347), stabilized MYC protein and increased MYC transcriptional activity as revealed by a MYC-driven reporter assay.
17. PIN1 (Peptidyl-prolyl cis-trans isomerase NIMA-interacting 1) up-regulates MYC by binding.
  Evidence (PMID 23716601; Homo sapiens, breast cancer cell): Pin1 prolyl isomerase enhances recruitment of serine 62-phosphorylated myc and its coactivators to select promoters during gene activation.
18. TRiC (complex: TCP1, CCT6A, CCT5, CCT3, CCT8, CCT4, CCT2, CCT7) stabilizes MYC by binding.
  Evidence (PMID 36185250; Homo sapiens): Mammalian cells contain an evolutionarily conserved type II chaperonin called chaperonin containing tailless complex polypeptide 1 (CCT) or tailless complex polypeptide 1 ring complex (TRiC). The CCT complex is composed of eight subunits [CCT1-8 (yeast) or CCTα-θ (mammals)] and folds substrates needed for cell invasion and proliferation, such as actin, tubulin, and cell division cycle protein 20 homolog (cdc20), as well as oncoproteins like signal transducer and activator of transcription 3 (STAT3), Kirsten rat sarcoma viral oncogene homolog (KRAS), and Myelocytomatosis (MYC).
19. USP13 (Ubiquitin carboxyl-terminal hydrolase 13) stabilizes MYC by deubiquitination.
  Evidence (PMID 27923907; Homo sapiens, glioma stem cell; done): In this study, we demonstrate that the deubiquitinase USP13 stabilizes c-Myc by antagonizing FBXL14-mediated ubiquitination to maintain GSC self-renewal and tumorigenic potential. USP13 was preferentially expressed in GSCs, and its depletion potently inhibited GSC proliferation and tumor growth by promoting c-Myc ubiquitination and degradation.
20. USP28 (Ubiquitin carboxyl-terminal hydrolase 28) up-regulates MYC by deubiquitination.
  Evidence (PMID 17558397; Homo sapiens, breast cancer cell): Usp28, an ubiquitin-specific protease, binds to myc through an interaction with fbw7alpha, an f-box protein that is part of an scf-type ubiquitin ligase. Therefore, it stabilizes myc.
21. ABL1 (Tyrosine-protein kinase ABL1) up-regulates the activity of MYC by phosphorylation at Tyr74 (Y-->P).
  Evidence (PMID 23318434; Homo sapiens): Altogether, our data demonstrate that Pin1 and Abl cooperate to enhance the interaction of Myc with p300 and its resulting acetylation. These experiments confirmed that Myc Y74 is phosphorylated by Abl, and provided us with a reagent to detect this form of Myc in cells (see below).
22. AURKB (Aurora kinase B) stabilizes MYC by phosphorylation at Ser67 (S-->K).
  Evidence (PMID 32049046; Homo sapiens): AURKB directly phosphorylates MYC at serine 67, counteracting GSK3β-directed threonine 58 phosphorylation and subsequent FBXW7- mediated proteasomal degradation.
23. CDK2 (Cyclin-dependent kinase 2) stabilizes MYC by phosphorylation at Ser62 (S-->E).
  Evidence (PMID 35039060; Homo sapiens): Cdk2 phosphorylates c-Myc at Ser62 to suppress its ubiquitination modification/degradation, resulting in enhanced stability of c-Myc [ xref ].
24. ERK1/2 (protein family: MAPK3, MAPK1) stabilizes MYC by phosphorylation at Ser62 (LLPTPPLsPSRRSGL).
  Evidence (PMID 11018017; Rattus norvegicus, embryonic fibroblast): Phosphorylation of Ser 62 is required for Ras-induced stabilization of Myc, likely mediated through the action of ERK.
25. Gbeta (protein family: GNB5, GNB3, GNB1, GNB2, GNB4) up-regulates the activity of MYC by phosphorylation.
  Evidence (PMID 32482868; in vitro; inferred from 70% family members): ERK1 phosphorylates MYC Ser62 resulting in MYC stabilization and activation
26. MAPK1 (Mitogen-activated protein kinase 1) up-regulates the activity of MYC by phosphorylation at Ser62 (LLPTPPLsPSRRSGL).
  Evidence (PMID 8386367; Chlorocebus aethiops, COS cell): Transactivation of gene expression by myc is inhibited by mutation at the phosphorylation sites thr-58 and ser-62.
27. MAPK3 (Mitogen-activated protein kinase 3) up-regulates the activity of MYC by phosphorylation at Ser62 (LLPTPPLsPSRRSGL).
  Evidence (PMID 32482868; in vitro): ERK1 phosphorylates MYC Ser62 resulting in MYC stabilization and activation
28. MAPK8 (Mitogen-activated protein kinase 8) up-regulates the activity of MYC by phosphorylation at Ser71 (SRRSGLCsPSYVAVT), Ser62 (LLPTPPLsPSRRSGL).
  Evidence (PMID 10551811; Homo sapiens, HEK-293 cell, HeLa cell): The jnk pathway is selectively involved in the c-myc-mediated apoptosis and that the apoptotic function of c-myc is directly regulated by jnk pathway through phosphorylation at ser-62 and ser-71.
29. MAPK9 (Mitogen-activated protein kinase 9) up-regulates MYC by phosphorylation at Ser71 (SRRSGLCsPSYVAVT), Ser62 (LLPTPPLsPSRRSGL).
  Evidence (PMID 10551811; Homo sapiens): The jnk pathway is selectively involved in the c-myc-mediated apoptosis and that the apoptotic function of c-myc is directly regulated by jnk pathway through phosphorylation at ser-62 and ser-71.
30. PIM1 (Serine/threonine-protein kinase pim-1) stabilizes MYC by phosphorylation at Ser62 (S-->E).
  Evidence (PMID 29472550; Homo sapiens): In addition, PIM1 exerts its tumorigenicity by regulating c-Myc
31. PIM1 (Serine/threonine-protein kinase pim-1) up-regulates the activity of MYC by phosphorylation.
  Evidence (PMID 25280219; Homo sapiens): FLT3-ITD kinase may regulate c-MYC through STAT5-induced enhancement of PIM kinases (Choudhary et al., 2009), which can modulate c-MYC stability and activity via phosphorylation (van der Lugt et al., 1995s). This is supported by the observation that FLT3-ITD CD34+ cells showed higher PIM activity compared to cells expressing FLT3-WT, indicated by increased expression of the PIM targets including p-BAD (Ser112), p-4EBP1 (Thr37/46), and p-c-MYC (Ser62) (Figure 6C); and by the observation that siRNA-mediated inhibition of PIM1, but not PIM2, expression resulted in significantly decreased p-c-MYC (Ser62), c-MYC, and SIRT1 expression in MV4-11 cells
32. PLK1 (Serine/threonine-protein kinase PLK1) up-regulates the activity of MYC by phosphorylation.
  Evidence (PMID 23887393; Homo sapiens, HEK-293 cell, colorectal adenocarcinoma cell line): Here, we report that PDK1 directly induces phosphorylation of Polo-like kinase 1 (PLK1), which in turn induces MYC phosphorylation and protein accumulation. We show that PDK1-PLK1-MYC signaling is critical for cancer cell growth and survival, and small-molecule inhibition of PDK1/PLK1 provides an effective approach for therapeutic targeting of MYC dependency
33. ARID5B (AT-rich interactive domain-containing protein 5B) increases the expression of MYC by transcriptional regulation (indirect).
  Evidence (PMID 29326336; Homo sapiens): ARID5B transcriptionally activates the oncogene MYC in T-ALL cells
34. CTNNB1 (Catenin beta-1) increases the expression of MYC by transcriptional regulation (indirect).
  Evidence (PMID 16510874; Homo sapiens): Beta-cat promotes h3k4 trimethylation at the c-myc gene in vivo. H3k4 trimethylation in vivo requires prior ubiquitination of h2b, and we find that ubiquitin is necessary for transcription initiation on chromatin but not nonchromatin templates in vitro.Chromatin Immunoprecipitation experiments reveal that beta-cat recruits pygopus, bcl-9/legless, and mll/set1-type complexes to the c-myc enhancertogether with the negative wnt regulators, apc, and betatrcp.
35. DLX5 (Homeobox protein DLX-5) up-regulates the quantity of MYC by transcriptional regulation.
  Evidence (PMID 19497851; Homo sapiens): Here we demonstrate by luciferase assay that the MYC promoter is specifically activated by overexpression of DLX5 and that two DLX5 binding sites in the MYC promoter are important for transcriptional activation of MYC. We also show that DLX5 binds to the MYC promoter both in vitro and in vivo and that transfection of a DLX5 expression plasmid promotes the expression of MYC in a dose-dependent manner in mammalian cells
36. ERG (Transcriptional regulator ERG) increases the expression of MYC by transcriptional regulation (indirect).
  Evidence (PMID 25277175; Homo sapiens): Increased expression of ERG or other ETS factors under control of androgen responsive promoter (TMPRSS2) is an inevitable consequence of the fusion events, and it activates transcriptional program that contributes to oncogenesis by upregulating expression of, among others, MYC, EZH2 and SOX9 and repressing NKX3.
37. FUBP1 (Far upstream element-binding protein 1) increases the expression of MYC by transcriptional regulation (indirect).
  Evidence (PMID 26490982; Homo sapiens): The human far upstream element (FUSE) binding protein 1 (FUBP1) belongs to an ancient family which is required for proper regulation of the c-Myc proto-oncogene. Our results indicated that FUBP1 may potentially stimulate c-Myc expression in ESCC and its expression may promote ESCC progression.
38. GH1 (Somatotropin) increases the expression of MYC by transcriptional regulation (indirect).
  Evidence (PMID 15665309; Homo sapiens): Autocrine hGH increased the transcription and subsequent mRNA level and protein expression of c-Myc, Cyclin D1, and Bcl-2 in human mammary epithelial cells
39. GPAA1 (GPI-anchor transamidase component GPAA1) increases the expression of MYC by transcriptional regulation (indirect).
  Evidence (PMID 32432756; Homo sapiens): GPAA1 may contribute to the malignant progression of childhood ALL via activating c-myc. Luciferase reporter gene assay demonstrated that overexpression of c-myc remarkably attenuated the Luciferase activity of the wild-type GPAA1 vector without attenuating that of the mutant vector or empty vector, further demonstrating that GPAA1 can be targeted by c-myc.
40. JAK2 (Tyrosine-protein kinase JAK2) increases the expression of MYC by transcriptional regulation (indirect).
  Evidence (PMID 12370803; Mus musculus): In this study, we show that Jak2 is involved in c-Myc induction by inducing c-MYC mRNA and protecting c-Myc protein from 26S proteasome-dependent degradation. These results indicate that c-Myc is a downstream target of activated Jak2 in Bcr-Abl positive cells.
41. LEF1 (Lymphoid enhancer-binding factor 1) increases the expression of MYC by transcriptional regulation (indirect).
  Evidence (PMID 19653274; Homo sapiens): Expression of Lef-1 FL, but not the newly identified Lef-1 Deltaexon VI, induced the expression of the cell cycle regulating proteins c-myc and cyclin D1 in cooperation with beta-catenin and it enhanced cell proliferation
42. NDN (Necdin) increases the expression of MYC by transcriptional regulation.
  Evidence (PMID 24349431; Mus musculus, kidney): Deletion mapping demonstrated that the C-terminus of cystin and both termini of necdin are required for their mutual interaction. Speculating that these two proteins may function to regulate gene expression, we developed a luciferase reporter assay and observed that necdin strongly activated the Myc P1 promoter, and cystin did so more modestly.
43. NOTCH1 (Neurogenic locus notch homolog protein 1) increases the expression of MYC by transcriptional regulation (indirect).
  Evidence (PMID 16847353; Homo sapiens, T-lymphocyte, leukemia cell, lymphoma cell): We identified c-myc as a direct target of notch1
44. RBPJ/NOTCH (complex: NOTCH1, RBPJ, NOTCH) increases the expression of MYC by transcriptional regulation.
  Evidence (PMID 16847353; Homo sapiens, lymphoma cell): C-Myc is an important direct target of Notch1 in T-cell acute lymphoblastic leukemia/lymphoma
45. TCF4 (Transcription factor 4) increases the expression of MYC by transcriptional regulation.
  Evidence (PMID 18852287; Homo sapiens): Association of c-Jun, β-catenin, and TCF4 specifically with the downstream enhancer underlies mitogen stimulation of c-Myc transcription.
46. TDRD3-TOP3B type IA topoisomerase complex (complex: TDRD3, TOP3B) increases the expression of MYC by transcriptional regulation.
  Evidence (PMID 24507716; Homo sapiens): The TDRD3-TOP3B complex is recruited to the c-MYC gene promoter primarily by the H4R3me2a mark, and the complex promotes c-MYC gene expression.
47. ZMIZ1 (Zinc finger MIZ domain-containing protein 1) increases the expression of MYC by transcriptional regulation.
  Evidence (PMID 26522984; Mus musculus): The N-terminal domain (NTD) of Zmiz1 is important for driving Myc transcription and proliferation […] Zmiz1 directly interacted with Notch1 via a tetratricopeptide repeat domain at a special class of Notch-regulatory sites.
48. SCF-betaTRCP (complex: SKP1, CUL1, BTRC) up-regulates the quantity of MYC by ubiquitination.
  Evidence (PMID 20852628; Homo sapiens): Here we show that SCF²-TrCP binds to Myc by means of a characteristic phosphodegron and ubiquitylates Myc; this results in enhanced Myc stability.
49. SARS1 (Serine--tRNA ligase, cytoplasmic) down-regulates the activity of MYC by binding.
  Evidence (PMID 24940000; Homo sapiens, HEK-293 cell): Using in vitro, cell and animal experiments, we show here that SerRS intervenes by antagonizing c-Myc, the major transcription factor promoting VEGFA expression, through a tandem mechanism. First, by direct head-to-head competition, nuclear-localized SerRS blocks c-Myc from binding to the VEGFA promoter. Second, DNA-bound SerRS recruits the SIRT2 histone deacetylase to erase prior c-Myc-promoted histone acetylation.
50. TRPC4AP (Short transient receptor potential channel 4-associated protein) destabilizes MYC by binding.
  Evidence (PMID 20551172; Homo sapiens, HEK-293 cell): We characterize a new Myc-interacting factor, TRPC4AP (transient receptor potential cation channel, subfamily C, member 4-associated protein)/TRUSS (tumor necrosis factor receptor-associated ubiquitous scaffolding and signaling protein), which is the receptor for a DDB1 (damage-specific DNA-binding protein 1)-CUL4 (Cullin 4) E3 ligase complex for selective Myc degradation through the proteasome. TRPC4AP/TRUSS binds specifically to the Myc C terminus and promotes its ubiquitination and destruction through the recognition of evolutionarily conserved domains in the Myc N terminus.
51. PPP2CB (Serine/threonine-protein phosphatase 2A catalytic subunit beta isoform) down-regulates MYC by dephosphorylation at Ser62 (LLPTPPLsPSRRSGL).
  Evidence (PMID 16987807; Homo sapiens): Phosphorylation at ser-62 by pro-directed kinases (p-k) is a prerequisite for gsk3-dependent phosphorylation of thr-58. This triggers binding of pin1, subsequently protein phosphatase 2a (pp2a)-dependent dephosphorylation of ser-62, and then recruitment of scf-fbw7 to the thr-58-phosphorylated myc. Scf-fbw7 polyubiquitinylates myc (branching through lys-48), leading to its proteasomal degradation.
52. BRD4 (Bromodomain-containing protein 4) destabilizes MYC by phosphorylation at Thr58 (KKFELLPtPPLSPSR).
  Evidence (PMID 32482868; Homo sapiens): We report that BRD4 phosphorylates MYC at Thr58, leading to MYC ubiquitination and degradation, thereby regulating MYC target genes.
53. CDK9 (Cyclin-dependent kinase 9) down-regulates the activity of MYC by phosphorylation at Ser62 (S-->E).
  Evidence (PMID 31311847; Homo sapiens): CDK9 promotes phosphorylation of MYC on Ser 62 .
54. CSNK1A1 (Casein kinase I isoform alpha) destabilizes MYC by phosphorylation at Ser267 (PPTTSSDsEEEQEDE).
  Evidence (PMID 22025562; Homo sapiens, HEK-293 cell): Together, our findings provide evidence for CK1α-mediated destruction of c-Myc and identify c-Myc S252 as a crucial CK1α phosphorylation site for c-Myc degradation.
55. CSNK2A1 (Casein kinase II subunit alpha) destabilizes MYC by phosphorylation at Ser267 (PPTTSSDsEEEQEDE).
  Evidence (PMID 22025562; Homo sapiens, HEK-293 cell): Together, our findings provide evidence for CK1α-mediated destruction of c-Myc and identify c-Myc S252 as a crucial CK1α phosphorylation site for c-Myc degradation.
56. DYRK1A (Dual specificity tyrosine-phosphorylation-regulated kinase 1A) down-regulates the quantity of MYC by phosphorylation at Ser62 (S-->E).
  Evidence (PMID 24901999; Homo sapiens): We also found that DYRK1A phosphorylated c-Myc on Ser62, priming phosphorylation on Thr58 by GSK3β and subsequent degradation. c-Myc expression is down-regulated by DYRK1A.
57. GSK3A (Glycogen synthase kinase-3 alpha) destabilizes MYC by phosphorylation at Thr58 (KKFELLPtPPLSPSR).
  Evidence (PMID 16023596; Homo sapiens): Similar to c-myc, similar to c-myc, we report here that phosphorylation of c-jun by gsk3 creates a high-affinity binding site for the e3 ligase fbw7, which targets c-jun for polyubiquitination and proteasomal degradation.
58. GSK3B (Glycogen synthase kinase-3 beta) destabilizes MYC by phosphorylation at Thr58 (KKFELLPtPPLSPSR).
  Evidence (PMID 11018017; Rattus norvegicus): Phosphorylation of Thr 58, likely mediated by GSK-3 but dependent on the prior phosphorylation of Ser 62, is associated with degradation of Myc.
  Evidence (PMID 16023596; Homo sapiens): Similar to c-myc, we report here that phosphorylation of c-jun by gsk3 creates a high-affinity binding site for the e3 ligase fbw7, which targets c-jun for polyubiquitination and proteasomal degradation.
  Evidence (PMID 14563837; Homo sapiens): Conversely, overexpression of gsk-3 alpha or gsk-3 beta enhances thr-58 phosphorylation and ubiquitination of c-myc
59. PAK2 (Serine/threonine-protein kinase PAK 2) down-regulates the activity of MYC by phosphorylation at Thr400 (T-->E), Thr358 (ISNNRKCtSPRSSDT).
  Evidence (PMID 14749374; Homo sapiens): Here we demonstrate that Pak2 phosphorylates Myc at three sites (T358, S373, and T400) and affects Myc functions both in vitro and in vivo.
60. STK38 (Serine/threonine-protein kinase 38) down-regulates the activity of MYC by phosphorylation.
  Evidence (PMID 23178486; Homo sapiens): Previously, we demonstrated that STK38 kinase mediates MYC phosphorylation. STK38-WT overexpression dramatically reduced MYC half-life (4-fold), compared to control un induced cells (XREF_FIG), while STK38-KD overexpression led to increased MYC half-life (1.7 fold), illustrating an involvement in MYC protein turnover regulation (XREF_FIG).
61. Cullin4-RBX1-DDB1 (complex: RBX1, CUL4A, DDB1, CRBN) destabilizes MYC by polyubiquitination.
  Evidence (PMID 20551172; Homo sapiens, HEK-293 cell): We characterize a new Myc-interacting factor, TRPC4AP (transient receptor potential cation channel, subfamily C, member 4-associated protein)/TRUSS (tumor necrosis factor receptor-associated ubiquitous scaffolding and signaling protein), which is the receptor for a DDB1 (damage-specific DNA-binding protein 1)-CUL4 (Cullin 4) E3 ligase complex for selective Myc degradation through the proteasome. TRPC4AP/TRUSS binds specifically to the Myc C terminus and promotes its ubiquitination and destruction through the recognition of evolutionarily conserved domains in the Myc N terminus.
62. miR-155 (microRNA) represses the expression of MYC by post transcriptional regulation.
  Evidence (PMID 19933931; Mus musculus): On the basis of bioinformatics tools, biochemical assays, and in vivo models, we demonstrate that (1) insulin-like growth factor-1 (IGF-1) and IGF-1 receptor are targets of miR-1
63. CEBPA (CCAAT/enhancer-binding protein alpha) represses the expression of MYC by transcriptional regulation (indirect).
  Evidence (PMID 12032779; Homo sapiens): Several different transcription factors have been implicated in the down-regulation of c-myc expression during differentiation, including C/EBPalpha, CTCF, BLIMP-1, and RFX1.
64. CNBP (CCHC-type zinc finger nucleic acid binding protein) represses the expression of MYC by transcriptional regulation.
  Evidence (PMID 23774591; Homo sapiens, HeLa cell): These data verified that the binding of CNBP with c-myc promoter G-quadruplex can indeed down-regulate its associated gene expression for a certain period of time. This result with human CNBP is somehow consistent with previous reports that c-myc G-quadruplex serves as a silencer of c-myc transcription [7] and CNBP promotes the formation of c-myc G-quadruplex.
65. CTCF (Transcriptional repressor CTCF) represses the expression of MYC by transcriptional regulation (indirect).
  Evidence (PMID 12032779; Homo sapiens): Several different transcription factors have been implicated in the down-regulation of c-myc expression during differentiation, including C/EBPalpha, CTCF, BLIMP-1, and RFX1.
66. ENO1 (Alpha-enolase) represses the expression of MYC by transcriptional regulation.
  Evidence (PMID 2005901; Chlorocebus aethiops, CV-1 cell): This result suggests that MBP-1 in vivo acts as a sequence-specific repressor.
67. Enolase (protein family: ENO1, ENO2, ENO3) represses the expression of MYC by transcriptional regulation.
  Evidence (PMID 2005901; Chlorocebus aethiops, CV-1 cell; inferred from family member): This result suggests that MBP-1 in vivo acts as a sequence-specific repressor.
68. HIC1 (Hypermethylated in cancer 1 protein) down-regulates the activity of MYC by transcriptional regulation (indirect).
  Evidence (PMID 24067369; Homo sapiens, MDA-MB-231 cell): HIC1 suppressing the VEGF and c-Myc promoter activity and the colony formation of MDA-MB 231 cells were STAT3-dependent.
69. HLX (H2.0-like homeobox protein) represses the expression of MYC by transcriptional regulation (indirect).
  Evidence (PMID 20008130; Homo sapiens): In this study, we have identified cell cycle regulatory genes as downstream targets of the homeobox gene HLX in cultured trophoblast cells, namely RB1, MYC, EGR1, CDKN1C, ELK1, CCNB1, and JUN. RB1 and MYC mRNA expression was increased with HLX inactivation, whereas EGR1, CDKN1C, ELK1, CCNB1, and JUN mRNA expression was decreased compared with mock-transfected control cells.
70. PRDM1 (PR domain zinc finger protein 1) represses the expression of MYC by transcriptional regulation.
  Evidence (PMID 12032779; Homo sapiens): Several different transcription factors have been implicated in the down-regulation of c-myc expression during differentiation, including C/EBPalpha, CTCF, BLIMP-1, and RFX1.
  Evidence (PMID 12626569; Homo sapiens): The positive regulatory domain i binding factor 1 (prdi-bf1 or blimp-1) protein represses the transcription of specific target genes, including c-myc, the mhc class ii trans-activator, pax-5, and cd23b
71. RFX1 (MHC class II regulatory factor RFX1) represses the expression of MYC by transcriptional regulation (indirect).
  Evidence (PMID 12032779; Homo sapiens): Several different transcription factors have been implicated in the down-regulation of c-myc expression during differentiation, including C/EBPalpha, CTCF, BLIMP-1, and RFX1.
72. RUNX1 (Runt-related transcription factor 1) represses the expression of MYC by transcriptional regulation.
  Evidence (PMID 29958106; Homo sapiens): RUNX1 represses MYC expression through direct binding at three downstream enhancer elements
73. SATB1 (DNA-binding protein SATB1) represses the expression of MYC by transcriptional regulation (indirect).
  Evidence (PMID 23563689; Homo sapiens, hematopoietic stem cell): Satb1 simultaneously repressed sets of genes encoding molecules involved in HSC activation and cellular polarity, including Numb and Myc
74. SMAD2/SMAD4 (complex: SMAD4, SMAD2) represses the expression of MYC by transcriptional regulation (indirect).
  Evidence (PMID 11689553; Homo sapiens): To identify this pathway, we analyzed TGF-β-responsive elements in the human c-myc promoter and found that Smad proteins directly bound to an element in the c-myc promoter and suppressed c-myc promoter activity.
75. SMAD3 (SMAD family member 3) represses the expression of MYC by transcriptional regulation.
  Evidence (PMID 14993291; Homo sapiens): Smad3 is required for both tgf-beta-induced repression of c-myc and subsequent growth arrest in keratinocytes
  Evidence (PMID 11689553; Homo sapiens): Down-regulation of c-Myc is a critical event for growth inhibition induced by transforming growth factor-β (TGF-β) and is frequently impaired in cancer cells. We determined a Smad-responsive element in the c-mycpromoter.
76. SMAD3/SMAD4 (complex: SMAD3, SMAD4) represses the expression of MYC by transcriptional regulation.
  Evidence (PMID 11689553; Homo sapiens): To identify this pathway, we analyzed TGF-β-responsive elements in the human c-myc promoter and found that Smad proteins directly bound to an element in the c-myc promoter and suppressed c-myc promoter activity.
77. SMAD4 (SMAD family member 4) represses the expression of MYC by transcriptional regulation.
  Evidence (PMID 11689553; Homo sapiens): Down-regulation of c-Myc is a critical event for growth inhibition induced by transforming growth factor-β (TGF-β) and is frequently impaired in cancer cells. We determined a Smad-responsive element in the c-mycpromoter.
78. SWI/SNF complex (complex: ARID1A, ACTL6A, SMARCA4, SMARCB1, ARID2, ARID1B, SMARCC2, SMARCC1, SMARCE1, SMARCD1) represses the expression of MYC by transcriptional regulation (indirect).
  Evidence (PMID 16452181; Mus musculus): C-myc is a direct target of SWI/SNF complex–dependent promoter repression. These results indicate that repression of c-myc is indeed dependent on the activity of SWI/SNF–related complexes and specifically on complexes that contain ARID1A.
79. YY1 (Transcriptional repressor protein YY1) represses the expression of MYC by transcriptional regulation.
  Evidence (PMID 8266081; Mus musculus, NIH-3T3 cell): Inhibition of transcriptional regulator Yin-Yang-1 by association with c-Myc.Yin-Yang-1 (YY1) regulates the transcription of many genes, including the oncogenes c-fos and c-myc. Depending on the context, YY1 acts as a transcriptional repressor, a transcriptional activator, or a transcriptional initiator. In cotransfections, c-Myc inhibits both the repressor and the activator functions of YY1, which suggests that one way c-Myc acts is by modulating the activity of YY1.
80. ZBTB14 (Zinc finger and BTB domain-containing protein 14) represses the expression of MYC by transcriptional regulation (indirect).
  Evidence (PMID 10080939; Mus musculus): ZF5, which we have cloned as a transcriptional repressor on the mouse c-myc promoter
81. FBXL14 (F-box/LRR-repeat protein 14) destabilizes MYC by ubiquitination.
  Evidence (PMID 27923907; Homo sapiens, glioma stem cell; done): In this study, we demonstrate that the deubiquitinase USP13 stabilizes c-Myc by antagonizing FBXL14-mediated ubiquitination to maintain GSC self-renewal and tumorigenic potential. USP13 was preferentially expressed in GSCs, and its depletion potently inhibited GSC proliferation and tumor growth by promoting c-Myc ubiquitination and degradation.
82. FBXW7 (F-box/WD repeat-containing protein 7) destabilizes MYC by ubiquitination; target modified by phosphorylation:Ser62.
  Evidence (PMID 15103331; Homo sapiens, HEK-293 cell): We now show that the F-box protein Fbw7 interacts with and thereby destabilizes c-Myc in a manner dependent on phosphorylation of MB1
83. FBXW7 (F-box/WD repeat-containing protein 7) down-regulates the quantity of MYC by ubiquitination; acting in SCF-FBW7.
  Evidence (PMID 20852628; Homo sapiens): We now show that the F-box protein Fbw7 interacts with and thereby destabilizes c-Myc in a manner dependent on phosphorylation of MB1. Whereas wild-type Fbw7 promoted c-Myc turnover in cells, an Fbw7 mutant lacking the F-box domain delayed it.
84. HECTD4 (Probable E3 ubiquitin-protein ligase HECTD4) destabilizes MYC by ubiquitination.
  Evidence (PMID 32814769; Homo sapiens, LNCaP cell): We identified several E3 ligases as strong candidates responsible for AR and MYC protein loss as HECTD4, MYCBP2, and TRIM49. HECTD4 and MYCBP2 target AR and MYC for degradation while TRIM49 appears to promote AR and MYC stability. We have shown that these E3 ligases in turn are directly regulated by MYC. MYC in turn represses the expression of ubiquitin ligases, HECTD4 and MYCBP2 that promote AR and MYC protein degradation, further suppressing MYC and AR in a feed forward loop.
85. MYCBP2 (E3 ubiquitin-protein ligase MYCBP2) destabilizes MYC by ubiquitination.
  Evidence (PMID 32814769; Homo sapiens, LNCaP cell): We identified several E3 ligases as strong candidates responsible for AR and MYC protein loss as HECTD4, MYCBP2, and TRIM49. HECTD4 and MYCBP2 target AR and MYC for degradation while TRIM49 appears to promote AR and MYC stability. We have shown that these E3 ligases in turn are directly regulated by MYC. MYC in turn represses the expression of ubiquitin ligases, HECTD4 and MYCBP2 that promote AR and MYC protein degradation, further suppressing MYC and AR in a feed forward loop.
86. RLIM (E3 ubiquitin-protein ligase RLIM) destabilizes MYC by ubiquitination.
  Evidence (PMID 27684546; Homo sapiens): This suggests that RLIM negatively regulates the transcriptional activity of c-Myc. We further showed that RLIM can promote polyubiquitination of c-Myc in cells.
87. RNF115 (E3 ubiquitin-protein ligase RNF115) destabilizes MYC by ubiquitination at Thr58 (T-->P).
  Evidence (PMID 22844532; Homo sapiens): These results suggest that Rabring7 antagonizes function of c-Myc possibly through degradation of c-Myc. Unexpectedly, we found that Rabring7 more strongly binds to c-Myc than to MM-1 (XREF_FIG) and that Rabring7 stimulates poly-ubiquitination of c-Myc in a T58 dependent manner (XREF_FIG).
88. SCF-FBW7 (complex: SKP1, CUL1, FBXW7) down-regulates the quantity of MYC by ubiquitination.
  Evidence (PMID 20852628; Homo sapiens): We now show that the F-box protein Fbw7 interacts with and thereby destabilizes c-Myc in a manner dependent on phosphorylation of MB1. Whereas wild-type Fbw7 promoted c-Myc turnover in cells, an Fbw7 mutant lacking the F-box domain delayed it.
89. SCF-SKP2 (complex: SKP1, SKP2, CUL1) down-regulates the quantity of MYC by ubiquitination.
  Evidence (PMID 20852628; Homo sapiens): The F-box protein Skp2 mediates c-Myc ubiquitylation by binding to the MB2 domain
90. SKP2 (S-phase kinase-associated protein 2) down-regulates the quantity of MYC by ubiquitination; acting in SCF-SKP2.
  Evidence (PMID 20852628; Homo sapiens): The F-box protein Skp2 mediates c-Myc ubiquitylation by binding to the MB2 domain
91. TRAF6 (TNF receptor-associated factor 6) down-regulates the activity of MYC by ubiquitination at Lys148 (K-->C).
  Evidence (PMID 35045331; Homo sapiens): We posited that TRAF6 ubiquitination of MYC at K148 prevents its acetylation, which results in diminished MYC activity ( xref ).
92. TRIM32 (E3 ubiquitin-protein ligase TRIM32) destabilizes MYC by ubiquitination.
  Evidence (PMID 19269368; Homo sapiens): TRIM32 ubiquitinates and degrades the transcription factor c-Myc but also binds Argonaute-1 and thereby increases the activity of specific microRNAs.
93. ESR1 (Estrogen receptor) acts, with unknown effect, on MYC by transcriptional regulation (indirect).
  Evidence (PMID 11517191; Homo sapiens, breast cancer cell line): ER beta and ER alpha induced the expression of several endogenous genes such as pS2, TGF alpha, or the cyclin kinase inhibitor p21 but, in contrast to ER alpha, ER beta was unable to regulate c-myc proto-oncogene expression